MNXR114042: (2-aminoethyl)phosphonate,2-oxoglutarate:oxygen oxidoreductase (1-hydroxylating)

Reaction: 2-oxoglutarate (MNXM1368744) + (2-aminoethyl)phosphonate (MNXM1692) + O2 (MNXM735438) = CO2 (MNXM13) + succinate (MNXM25) + (1R)-(2-amino-1-hydroxyethyl)phosphonate (MNXM6613)
Mass and charge balanced.
Compounds:
- 2-oxoglutarate (MNXM1368744; chebi:16810), C5H4O5, charge -2, SMILES O=C([O-])CCC(=O)C(=O)[O-]
- (2-aminoethyl)phosphonate (MNXM1692; chebi:57418), C2H8NO3P, charge 0, SMILES [NH3+]CCP(=O)([O-])O
- O2 (MNXM735438; chebi:15379), O2, charge 0, SMILES O=O
- CO2 (MNXM13; chebi:16526), CO2, charge 0, SMILES O=C=O
- succinate (MNXM25; chebi:30031), C4H4O4, charge -2, SMILES O=C([O-])CCC(=O)[O-]
- (1R)-(2-amino-1-hydroxyethyl)phosphonate (MNXM6613; chebi:141612), C2H8NO4P, charge 0, SMILES [NH3+]C[C@H](O)P(=O)([O-])O
EC numbers: 1.14.11.46 (2-aminoethylphosphonate dioxygenase)

The same reaction in each source database:
- KEGG R10724 ((2-aminoethyl)phosphonate,2-oxoglutarate:oxygen oxidoreductase (1-hydroxylating)): 2-Aminoethylphosphonate + 2-Oxoglutarate + Oxygen <=> (2-Amino-1-hydroxyethyl)phosphonate + Succinate + CO2
- MetaCyc RXN-15311: (2-aminoethyl)phosphonate + dioxygen + 2-oxoglutarate => (1R)-(2-amino-1-hydroxyethyl)phosphonate + succinate + CO2
- Rhea 41440: (2-aminoethyl)phosphonate + 2-oxoglutarate + O2 = (1R)-(2-amino-1-hydroxyethyl)phosphonate + succinate + CO2
- ModelSEED rxn40458 ((2-aminoethyl)phosphonate,2-oxoglutarate:oxygen oxidoreductase (1-hydroxylating)): O2 + 2-Oxoglutarate + Ciliatine = CO2 + Succinate + 1-Hydroxy-2-aminoethylphosphonate
